# ATP synthase subunit alpha (atpA, PA5556); also called ATP synthase F1 sector subunit alpha, F-ATPase subunit alpha

Organism: Pseudomonas aeruginosa PAO1
Location: Cell inner membrane; Peripheral membrane protein
General function: Involved in ATP binding
Specific function: Produces ATP from ADP in the presence of a proton gradient across the membrane. The alpha chain is a regulatory subunit

## Pathways
Oxidative phosphorylation (PW000919); Photosynthesis (pae00195); Methane metabolism (pae00680)

## Reactions
ATP + H+[cytosol] + H2O <=> ADP + phosphate + H+[periplasm]

## Metabolites
Adenosine triphosphate; ADP; Hydrogen ion; Inorganic phosphate; Phosphate; Water

## Gene Ontology
Component: macromolecular complex; protein complex; proton-transporting ATP synthase complex, catalytic core F(1); proton-transporting two-sector ATPase complex; proton-transporting two-sector ATPase complex, catalytic domain
Function: adenyl nucleotide binding; adenyl ribonucleotide binding; ATP binding; binding; catalytic activity; cation transmembrane transporter activity; hydrogen ion transmembrane transporter activity; hydrogen ion transporting ATP synthase activity, rotational mechanism; hydrolase activity; hydrolase activity, acting on acid anhydrides; hydrolase activity, acting on acid anhydrides, catalyzing transmembrane movement of substances; inorganic cation transmembrane transporter activity; ion transmembrane transporter activity; monovalent inorganic cation transmembrane transporter activity; nucleoside binding; proton-transporting ATPase activity, rotational mechanism; purine nucleoside binding; substrate-specific transmembrane transporter activity; transmembrane transporter activity; transporter activity
Process: ATP biosynthetic process; ATP metabolic process; ATP synthesis coupled proton transport; cellular nitrogen compound metabolic process; establishment of localization; hydrogen transport; metabolic process; nitrogen compound metabolic process; nucleobase, nucleoside and nucleotide metabolic process; nucleobase, nucleoside, nucleotide and nucleic acid metabolic process; nucleoside phosphate metabolic process; nucleotide metabolic process; proton transport; purine nucleoside triphosphate biosynthetic process; purine nucleoside triphosphate metabolic process; purine nucleotide biosynthetic process; purine nucleotide metabolic process; purine ribonucleoside triphosphate biosynthetic process; purine ribonucleoside triphosphate metabolic process; transport